Alternate Carbon Metabolism in Escherichia coli O111:H- str. 11128
Subsystem of iECO111_1330, a genome-scale metabolic model of Escherichia coli O111:H- str. 11128. It holds 191 reactions and 172 genes.

1. Arabinose-5-phosphate isomerase, EC 5.3.1.13
   D-Ribulose 5-phosphate ⇌ D-Arabinose 5-phosphate  (cytosol)
   Genes: kdsD or gutQ
   Rhea 23105, 23107; KEGG R01530; MetaNetX MNXR95132

2. 3-hydroxycinnamate hydroxylase, EC 1.14.13.127
   3-hydroxycinnamic acid + H+ + NADH + O2 → 2,3-dihydroxicinnamic acid + H2O + NAD+  (cytosol)
   Genes: mhpA
   Rhea 27849, 27847; KEGG R06787; MetaNetX MNXR94893

3. 2,3-dihydroxycinnamate 1,2-dioxygenase, EC 1.13.11.16
   2,3-dihydroxicinnamic acid + O2 → H+ + 2-hydroxy-6-ketononatrienedioate  (cytosol)
   Genes: mhpB
   KEGG R06788; MetaNetX MNXR97379

4. 2-hydroxy-6-ketononotrienedioate hydrolase, EC 3.7.1.14
   H2O + 2-hydroxy-6-ketononatrienedioate → Fumarate + H+ + 2-Oxopent-4-enoate  (cytosol)
   Genes: mhpC
   MetaNetX MNXR138519

5. 2-oxopent-4-enoate hydratase, EC 4.2.1.80
   H2O + 2-Oxopent-4-enoate → 4-Hydroxy-2-oxopentanoate  (cytosol)
   Genes: mhpD
   Rhea 22582, 22581; MetaNetX MNXR126136

6. 4-hydroxy-2-oxopentanoate aldolase, EC 4.1.3.39, 4.1.2.n4
   4-Hydroxy-2-oxopentanoate → Acetaldehyde + Pyruvate  (cytosol)
   Genes: mhpE
   KEGG R00750; MetaNetX MNXR100679

7. Aldehyde dehydrogenase (acetaldehyde, NAD), EC 1.2.1.3, 1.2.1.5
   Acetaldehyde + H2O + NAD+ → Acetate + 2 H+ + NADH  (cytosol)
   Genes: puuC
   Rhea 25294, 25297; KEGG R00710; MetaNetX MNXR95749

8. Aldehyde dehydrogenase (acetaldehyde, NADP), EC 1.2.1.4, 1.2.1.-, 1.2.1.5
   Acetaldehyde + H2O + NADP+ → Acetate + 2 H+ + NADPH  (cytosol)
   Genes: aldB
   Rhea 25298, 25300; KEGG R00711; MetaNetX MNXR95750

9. 2-dehydro-3-deoxy-6-phosphogalactonate aldolase, EC 4.1.2.21, 4.1.2.55
   2-Dehydro-3-deoxy-D-galactonate 6-phosphate ⇌ Glyceraldehyde 3-phosphate + Pyruvate  (cytosol)
   Genes: dgoA
   Rhea 24464, 24466; KEGG R01064; MetaNetX MNXR97220

10. Tagatose-bisphosphate aldolase, EC 4.1.2.40
   D-Tagatose 1,6-biphosphate ⇌ Dihydroxyacetone phosphate + Glyceraldehyde 3-phosphate  (cytosol)
   Genes: (kbaZ and kbaY) or (gatZ and gatY)
   Rhea 22949, 22950; KEGG R01069; MetaNetX MNXR104798

11. L-fuculose 1-phosphate aldolase, EC 4.1.2.17
   L-Fuculose 1-phosphate ⇌ Dihydroxyacetone phosphate + L-Lactaldehyde  (cytosol)
   Genes: ygbL or fucA
   Rhea 12934, 12936; KEGG R02262; MetaNetX MNXR99470

12. Glycerol-3-phosphate dehydrogenase (NADP), EC 1.1.1.94
   Glycerol 3-phosphate + NADP+ ⇌ Dihydroxyacetone phosphate + H+ + NADPH  (cytosol)
   Genes: gpsA
   Rhea 11096, 11099; KEGG R00844; MetaNetX MNXR99877

13. Rhamnulose-1-phosphate aldolase, EC 4.1.2.19
   L-Rhamnulose 1-phosphate ⇌ Dihydroxyacetone phosphate + L-Lactaldehyde  (cytosol)
   Genes: rhaD
   Rhea 19689, 19691; KEGG R02263; MetaNetX MNXR104043

14. Lactaldehyde dehydrogenase, EC 1.2.1.22
   H2O + L-Lactaldehyde + NAD+ → 2 H+ + L-Lactate + NADH  (cytosol)
   Genes: aldA
   Rhea 14279, 14277; KEGG R01446; MetaNetX MNXR101018

15. Lacaldehyde reductase (S-propane-1,2-diol forming), EC 1.1.1.77
   H+ + L-Lactaldehyde + NADH ⇌ (S)-Propane-1,2-diol + NAD+  (cytosol)
   Genes: fucO
   Rhea 15936, 15935; KEGG R02258; MetaNetX MNXR95714

16. Methylisocitrate lyase, EC 4.1.3.30
   Methylisocitrate ⇌ Pyruvate + Succinate  (cytosol)
   Genes: prpB
   Rhea 16812, 16811; KEGG R00409; MetaNetX MNXR101415

17. Propanoyl-CoA: succinate CoA-transferase, EC 2.8.3.1
   Propanoyl-CoA + Succinate → Propionate (n-C3:0) + Succinyl-CoA  (cytosol)
   Genes: scpC
   MetaNetX MNXR103103

18. Acetate-CoA ligase (ADP-forming), EC 6.2.1.13
   ATP + CoA + Propionate (n-C3:0) → ADP + Phosphate + Propanoyl-CoA  (cytosol)
   Genes: acs
   MetaNetX MNXR95221

19. 2-methylcitrate synthase, EC 2.3.3.5
   H2O + Oxaloacetate + Propanoyl-CoA → 2-Methylcitrate + CoA + H+  (cytosol)
   Genes: prpC
   Rhea 23781, 23780; KEGG R00931; MetaNetX MNXR101417

20. 2-methylcitrate dehydratase, EC 4.2.1.79
   2-Methylcitrate → Cis-2-Methylaconitate + H2O  (cytosol)
   Genes: prpD
   Rhea 17725, 17728; KEGG R04424; MetaNetX MNXR101413

21. 2-methylisocitrate dehydratase, EC 4.2.1.99
   Cis-2-Methylaconitate + H2O ⇌ Methylisocitrate  (cytosol)
   Genes: acnB
   Rhea 17943, 17944; KEGG R04425; MetaNetX MNXR101580

22. Phosphate acetyltransferase, EC 2.3.1.8, 2.3.1.222
   Phosphate + Propanoyl-CoA → CoA + Propanoyl phosphate  (cytosol)
   Genes: pta
   Rhea 28046, 28049; KEGG R00921; MetaNetX MNXR102416

23. Propionate kinase, EC 2.7.2.15
   ADP + Propanoyl phosphate ⇌ ATP + Propionate (n-C3:0)  (cytosol)
   Genes: tdcD
   MetaNetX MNXR95897

24. Methylmalonyl-CoA mutase
   Succinyl-CoA → (S)-Methylmalonyl-CoA  (cytosol)
   Genes: yliK
   MetaNetX MNXR101660

25. Methylmalonyl-CoA decarboxylase, EC 4.1.1.9, 4.1.1.41
   H+ + (S)-Methylmalonyl-CoA → CO2 + Propanoyl-CoA  (cytosol)
   Genes: scpB
   Rhea 21398, 21397; KEGG R00923; MetaNetX MNXR101656

26. Methylmalonyl-CoA mutase, EC 5.4.99.2
   Succinyl-CoA → (R)-Methylmalonyl-CoA  (cytosol)
   Genes: yliK
   Rhea 22891, 22888; KEGG R00833; MetaNetX MNXR101661

27. 3-(3-hydroxy-phenyl)propionate hydroxylase, EC 1.14.13.127
   3-(3-hydroxy-phenyl)propionate + H+ + NADH + O2 → 3-(2,3-Dihydroxyphenyl)propanoate + H2O + NAD+  (cytosol)
   Genes: mhpA
   Rhea 24786, 24787; KEGG R06786; MetaNetX MNXR94903

28. 2,3-dihydroxypheylpropionate 1,2-dioxygenase, EC 1.13.11.16
   3-(2,3-Dihydroxyphenyl)propanoate + O2 → H+ + 2-Hydroxy-6-oxonona-2,4-diene-1,9-dioate  (cytosol)
   Genes: mhpB
   Rhea 23840, 23843; KEGG R04376; MetaNetX MNXR100695

29. 2-hydroxy-6-ketonona-2,4-dienedioic acid hydrolase, EC 3.7.1.14
   H2O + 2-Hydroxy-6-oxonona-2,4-diene-1,9-dioate → H+ + 2-Oxopent-4-enoate + Succinate  (cytosol)
   Genes: mhpC
   MetaNetX MNXR138518

30. Alpha-amylase
   1,4-alpha-D-glucan → Maltohexaose  (cytosol)
   Genes: amyA
   MetaNetX MNXR95153

31. Amylomaltase (maltohexaose), EC 2.4.1.25
   Maltose + Maltohexaose → D-Glucose + Maltoheptaose  (cytosol)
   Genes: malQ
   MetaNetX MNXR95803

32. D-glucose O-acetyltransferase, EC 2.3.1.79
   Acetyl-CoA + D-Glucose ⇌ 6-Acetyl-D-glucose + CoA  (cytosol)
   Genes: maa
   MetaNetX MNXR143129

33. Xylose isomerase, EC 5.3.1.5
   D-Glucose ⇌ D-Fructose  (cytosol)
   Genes: xylA
   Rhea 28546, 28547; KEGG R00307; MetaNetX MNXR105254

34. Hexokinase (D-fructose:ATP), EC 2.7.1.1, 2.7.1.4
   ATP + D-Fructose → ADP + D-Fructose 6-phosphate + H+  (cytosol)
   Genes: mak
   KEGG R00867; MetaNetX MNXR100614

35. D-fructose 6-phosphate phosphatase
   D-Fructose 6-phosphate + H2O → D-Fructose + Phosphate  (cytosol)
   Genes: ybiV
   MetaNetX MNXR99077

36. Mannitol-1-phosphate 5-dehydrogenase, EC 1.1.1.17
   D-Mannitol 1-phosphate + NAD+ ⇌ D-Fructose 6-phosphate + H+ + NADH  (cytosol)
   Genes: mtlD
   Rhea 19664, 19663; KEGG R02703; MetaNetX MNXR101311

37. Mannose-6-phosphate isomerase, EC 5.3.1.8
   D-Mannose 6-phosphate ⇌ D-Fructose 6-phosphate  (cytosol)
   Genes: manA
   KEGG R01819; MetaNetX MNXR101382

38. Sorbitol-6-phosphate dehydrogenase, EC 1.1.1.140
   NAD+ + D-Sorbitol 6-phosphate ⇌ D-Fructose 6-phosphate + H+ + NADH  (cytosol)
   Genes: srlD
   Rhea 19840, 19839; KEGG R05607; MetaNetX MNXR104285

39. Maltodextrin phosphorylase (maltoheptaose), EC 2.4.1.1
   Maltoheptaose + Phosphate ⇌ D-Glucose 1-phosphate + Maltohexaose  (cytosol)
   Genes: malP
   MetaNetX MNXR101634

40. Maltodextrin phosphorylase (maltopentaose), EC 2.4.1.1
   Maltopentaose + Phosphate ⇌ D-Glucose 1-phosphate + Maltotetraose  (cytosol)
   Genes: malP
   Rhea 29650, 29647; MetaNetX MNXR101632

41. Maltodextrin phosphorylase (maltohexaose), EC 2.4.1.1
   Maltohexaose + Phosphate ⇌ D-Glucose 1-phosphate + Maltopentaose  (cytosol)
   Genes: malP
   Rhea 29683, 29684; MetaNetX MNXR101633

42. Phosphoglucomutase, EC 5.4.2.2, 5.4.2.8, 5.4.2.5
   D-Glucose 1-phosphate ⇌ D-Glucose 6-phosphate  (cytosol)
   Genes: yqaB or pgm
   KEGG R08639; MetaNetX MNXR102548

43. Fructoselysine phosphate deglycase
   Fructoselysine Phosphate + H2O ⇌ D-Glucose 6-phosphate + L-Lysine  (cytosol)
   Genes: frlB
   MetaNetX MNXR99653

44. Alpha,alpha-trehalose-phosphate synthase (UDP-forming), EC 2.4.1.15
   D-Glucose 6-phosphate + UDPglucose → H+ + Alpha,alpha'-Trehalose 6-phosphate + UDP  (cytosol)
   Genes: otsA
   Rhea 18890, 18891; KEGG R00836, R06043; MetaNetX MNXR143415

45. Trehalose-6-phosphate hydrolase, EC 3.2.1.93, 3.2.1.122
   H2O + Alpha,alpha'-Trehalose 6-phosphate → D-Glucose 6-phosphate + D-Glucose  (cytosol)
   Genes: treC
   Rhea 23009, 23010; KEGG R06113, R00837; MetaNetX MNXR104925

46. Trehalose-phosphatase, EC 3.1.3.12
   H2O + Alpha,alpha'-Trehalose 6-phosphate → Phosphate + Trehalose  (cytosol)
   Genes: otsB
   Rhea 23420, 23423; KEGG R02778, R06228; MetaNetX MNXR104926

47. Alpha,alpha-trehalase, EC 3.2.1.28
   H2O + Trehalose → 2 D-Glucose  (cytosol)
   Genes: treF
   Rhea 20868, 20869; KEGG R00010, R06103; MetaNetX MNXR95163

48. UDPglucose--hexose-1-phosphate uridylyltransferase, EC 2.7.7.12
   Alpha-D-Galactose 1-phosphate + UDPglucose ⇌ D-Glucose 1-phosphate + UDPgalactose  (cytosol)
   Genes: galT
   Rhea 13989, 13991; KEGG R00955; MetaNetX MNXR143436

49. UDPglucose 4-epimerase, EC 5.1.3.2
   UDPglucose ⇌ UDPgalactose  (cytosol)
   Genes: galE
   Rhea 22170, 22168; KEGG R00291; MetaNetX MNXR143428

50. Amylomaltase (maltopentaose), EC 2.4.1.25
   Maltose + Maltopentaose → D-Glucose + Maltohexaose  (cytosol)
   Genes: malQ
   MetaNetX MNXR95802

51. Amylomaltase (maltotetraose), EC 2.4.1.25
   Maltose + Maltotetraose → D-Glucose + Maltopentaose  (cytosol)
   Genes: malQ
   MetaNetX MNXR95801

52. Alpha-amylase (periplasm)
   1,4-alpha-D-glucan → Maltohexaose  (periplasm)
   Genes: malS
   MetaNetX MNXR95153

53. Arbutin 6-phosphate glucohydrolase, EC 3.2.1.86
   Arbutin 6-phosphate + H2O → D-Glucose 6-phosphate + Hydroquinone  (cytosol)
   Genes: bglA
   MetaNetX MNXR95165

54. N-acetylmuramate 6-phosphate hydrolase, EC 4.2.1.126
   N-acetylmuramate 6-phosphate + H2O → N-Acetyl-D-glucosamine 6-phosphate + D-Lactate  (cytosol)
   Genes: murQ
   Rhea 26411, 26410; KEGG R08555; MetaNetX MNXR95273

55. N-acetylglucosamine-6-phosphate deacetylase, EC 3.5.1.25
   N-Acetyl-D-glucosamine 6-phosphate + H2O → Acetate + D-Glucosamine 6-phosphate  (cytosol)
   Genes: nagA
   Rhea 22936, 22938; KEGG R02059; MetaNetX MNXR95528

56. Glucosamine-6-phosphate deaminase, EC 3.5.99.6
   D-Glucosamine 6-phosphate + H2O → D-Fructose 6-phosphate + Ammonium  (cytosol)
   Genes: nagB
   KEGG R00765; MetaNetX MNXR99905

57. N-acetylmannosamine 6-phosphate epimerase, EC 5.1.3.9
   N-Acetyl-D-mannosamine 6-phosphate ⇌ N-Acetyl-D-glucosamine 6-phosphate  (cytosol)
   Genes: nanE
   Rhea 25259, 25257; KEGG R02087; MetaNetX MNXR95804

58. Adenosine hydrolase, EC 3.2.2.8, 3.2.2.7, 3.2.2.1
   Adenosine + H2O → Adenine + D-Ribose  (cytosol)
   Genes: rihC
   Rhea 18672, 18671; KEGG R01245; MetaNetX MNXR95459

59. Ribokinase, EC 2.7.1.15
   ATP + D-Ribose → ADP + H+ + Alpha-D-Ribose 5-phosphate  (cytosol)
   Genes: rbsK
   MetaNetX MNXR103431

60. Phosphopentomutase, EC 5.4.2.7, 5.4.2.2
   Alpha-D-Ribose 1-phosphate ⇌ Alpha-D-Ribose 5-phosphate  (cytosol)
   Genes: yhfW or deoB
   MetaNetX MNXR103115

61. Ribose 5-phosphate phosphatase
   H2O + Alpha-D-Ribose 5-phosphate → Phosphate + D-Ribose  (cytosol)
   Genes: ybiV
   MetaNetX MNXR103410

62. N-Acetylneuraminate lyase, EC 4.1.3.3
   N-Acetylneuraminate → N-Acetyl-D-mannosamine + Pyruvate  (cytosol)
   Genes: nanA
   Rhea 23297, 23298; KEGG R01811; MetaNetX MNXR95296

63. N-acetyl-D-mannosamine kinase, EC 2.7.1.60
   N-Acetyl-D-mannosamine + ATP → N-Acetyl-D-mannosamine 6-phosphate + ADP + H+  (cytosol)
   Genes: nanK
   Rhea 25253, 25256; KEGG R02705; MetaNetX MNXR95805

64. Alcohol dehydrogenase (glycerol), EC 1.1.1.72, 1.1.1.21
   D-Glyceraldehyde + H+ + NADH ⇌ Glycerol + NAD+  (cytosol)
   Genes: frmA
   Rhea 30029, 30027; KEGG R01036; MetaNetX MNXR95709

65. Glycerol dehydrogenase, EC 1.1.1.6
   Glycerol + NAD+ → Dihydroxyacetone + H+ + NADH  (cytosol)
   Genes: gldA
   Rhea 13770, 13772; KEGG R01034; MetaNetX MNXR100326

66. Dihydroxyacetone phosphotransferase, EC 2.7.1.121
   Dihydroxyacetone + Phosphoenolpyruvate → Dihydroxyacetone phosphate + Pyruvate  (cytosol)
   Genes: dhaK and dhaL and dhaH and ptsH and ptsI
   Rhea 18383, 18382; KEGG R01012; MetaNetX MNXR97364

67. Glycerol kinase, EC 2.7.1.30
   ATP + Glycerol → ADP + Glycerol 3-phosphate + H+  (cytosol)
   Genes: glpK
   Rhea 21644, 21645; KEGG R00847; MetaNetX MNXR100348

68. Glycerol-3-phosphatase, EC 3.1.3.2, 3.1.3.21
   Glycerol 3-phosphate + H2O → Glycerol + Phosphate  (cytosol)
   Genes: ybiV
   KEGG R00841; MetaNetX MNXR99894

69. Aldehyde dehydrogenase (phenylacetaldehyde, NAD), EC 1.2.1.5, 1.2.1.39
   H2O + NAD+ + Phenylacetaldehyde ⇌ 2 H+ + NADH + Phenylacetic acid  (cytosol)
   Genes: feaB
   Rhea 21392, 21395; KEGG R02536; MetaNetX MNXR95743

70. Phenylacetate-CoA ligase, EC 6.2.1.30
   ATP + CoA + Phenylacetic acid → AMP + Phenylacetyl-CoA + Diphosphate  (cytosol)
   Genes: paaK
   Rhea 20959, 20958; KEGG R02539; MetaNetX MNXR102315

71. Ring 1,2-phenylacetyl-CoA epoxidase (NADPH)
   H+ + NADPH + O2 + Phenylacetyl-CoA → H2O + NADP+ + Ring 1,2-epoxyphenylacetyl-CoA  (cytosol)
   Genes: paaA and paaB and paaC and paaD and paaE
   MetaNetX MNXR102314

72. Ring 1,2-epoxyphenylacetyl-CoA isomerase (oxepin-CoA forming)
   Ring 1,2-epoxyphenylacetyl-CoA ⇌ 2-oxepin-2(3H)-ylideneacetyl-CoA  (cytosol)
   Genes: paaG
   MetaNetX MNXR103993

73. Oxepin-CoA hydrolase/ 3-oxo-5,6-dehydrosuberyl-CoA semialdehyde dehydrogenase (NADP+)
   2-oxepin-2(3H)-ylideneacetyl-CoA + 2 H2O + NADP+ → 3-oxo-5,6-dehydrosuberyl-CoA + 2 H+ + NADPH  (cytosol)
   Genes: maoC
   Rhea 34875, 34876; MetaNetX MNXR102240

74. 3-oxo-5,6-dehydrosuberyl-CoA thiolase, EC 2.3.1.223
   3-oxo-5,6-dehydrosuberyl-CoA + CoA → 2,3-dehydroadipyl-CoA + Acetyl-CoA  (cytosol)
   Genes: paaG and paaJ
   Rhea 34441, 34440; MetaNetX MNXR102241

75. 2,3-dehydroadipyl-CoA hydratase, EC 4.2.1.17
   2,3-dehydroadipyl-CoA + H2O ⇌ (3S)-3-Hydroxyadipyl-CoA  (cytosol)
   Genes: paaF
   Rhea 34864, 34866; MetaNetX MNXR97357

76. 3-hydroxyadipyl-CoA dehydrogenase (NAD+), EC 1.1.1.35, 1.1.1.157
   (3S)-3-Hydroxyadipyl-CoA + NAD+ ⇌ H+ + NADH + 3-Oxoadipyl-CoA  (cytosol)
   Genes: paaH
   Rhea 34851, 34852; KEGG R06941; MetaNetX MNXR100555

77. 3-oxoadipyl-CoA thiolase, EC 2.3.1.16, 2.3.1.174
   CoA + 3-Oxoadipyl-CoA → Acetyl-CoA + Succinyl-CoA  (cytosol)
   Genes: paaJ
   Rhea 19482, 19483; KEGG R00829; MetaNetX MNXR94967

78. Maltose O-acetyltransferase, EC 2.3.1.79
   Acetyl-CoA + Maltose ⇌ Acetyl-maltose + CoA  (cytosol)
   Genes: maa
   KEGG R01556, R06251; MetaNetX MNXR101351

79. Aldehyde dehydrogenase (propanal, NADP)
   H2O + NADP+ + Propanal → 2 H+ + NADPH + Propionate (n-C3:0)  (cytosol)
   Genes: aldB
   MetaNetX MNXR95754

80. Aldehyde dehydrogenase (butanal, NAD)
   Butanal + H2O + NAD+ → Butyrate (n-C4:0) + 2 H+ + NADH  (cytosol)
   MetaNetX MNXR95755

81. Allantoate amidohydrolase, EC 3.5.3.9
   Allantoate + 2 H2O + 2 H+ → CO2 + 2 Ammonium + (-)-Ureidoglycolate  (cytosol)
   Genes: allC
   Rhea 32279, 32281; MetaNetX MNXR95768

82. Ureidoglycolate dehydrogenase, EC 1.1.1.154, 1.1.1.350
   NAD+ + (-)-Ureidoglycolate → H+ + NADH + Oxalureate  (cytosol)
   Genes: allD
   Rhea 15330, 15331; KEGG R02935; MetaNetX MNXR105152

83. Altronate hydrolase, EC 4.2.1.7
   D-Altronate → 2-Dehydro-3-deoxy-D-gluconate + H2O  (cytosol)
   Genes: uxaA
   Rhea 15959, 15960; KEGG R01540; MetaNetX MNXR138045

84. 2-dehydro-3-deoxygluconokinase, EC 2.7.1.45, 2.7.1.178
   2-Dehydro-3-deoxy-D-gluconate + ATP → 2-Dehydro-3-deoxy-D-gluconate 6-phosphate + ADP + H+  (cytosol)
   Genes: kdgK
   Rhea 14799, 14797; KEGG R01541; MetaNetX MNXR138209

85. L-arabinose isomerase, EC 5.3.1.4, 5.3.1.5
   L-Arabinose ⇌ L-Ribulose  (cytosol)
   Genes: araA
   MetaNetX MNXR95922

86. L-ribulokinase (L-ribulose), EC 2.7.1.16
   ATP + L-Ribulose → ADP + H+ + L-Ribulose 5-phosphate  (cytosol)
   Genes: araB
   Rhea 22075, 22072; KEGG R02439; MetaNetX MNXR103433

87. L-ribulose-phosphate 4-epimerase, EC 5.1.3.4
   L-Ribulose 5-phosphate ⇌ D-Xylulose 5-phosphate  (cytosol)
   Genes: ulaF or sgbE or araD
   Rhea 22370, 22371; KEGG R05850; MetaNetX MNXR103434

88. Amylomaltase (maltotriose), EC 2.4.1.25
   Maltose + Maltotriose → D-Glucose + Maltotetraose  (cytosol)
   Genes: malQ
   MetaNetX MNXR95800

89. L-ascorbate 6-phosphate lactonase, EC 3.1.1.-
   L-ascorbate-6-phosphate + H2O → 3-keto-L-gulonate-6-phosphate + H+  (cytosol)
   Genes: ulaG
   Rhea 28803, 28804; KEGG R07677; MetaNetX MNXR138067

90. 3-keto-L-gulonate 6-phosphate decarboxylase, EC 4.1.1.85
   3-keto-L-gulonate-6-phosphate + H+ → CO2 + L-Xylulose 5-phosphate  (cytosol)
   Genes: ulaD or sgbH
   Rhea 14353, 14356; KEGG R07125; MetaNetX MNXR100935

91. L-xylulose 5-phosphate 3-epimerase, EC 5.-.-.-, 5.1.3.22
   L-Xylulose 5-phosphate → L-Ribulose 5-phosphate  (cytosol)
   Genes: ulaE
   Rhea 18498, 18500; KEGG R03244; MetaNetX MNXR105224

92. Cinnamate dioxygenase, EC 1.14.12.19
   Trans-Cinnamate + H+ + NADH + O2 → Cis-3-(3-carboxyethenyl)-3,5-cyclohexadiene-1,2-diol + NAD+  (cytosol)
   Genes: hcaE and hcaF and hcaC and hcaD
   Rhea 25060, 25058; KEGG R06783; MetaNetX MNXR96722

93. 2,3-dihydroxycinnamate dehydrogenase, EC 1.3.1.87
   Cis-3-(3-carboxyethenyl)-3,5-cyclohexadiene-1,2-diol + NAD+ → 2,3-dihydroxicinnamic acid + H+ + NADH  (cytosol)
   Genes: hcaB
   Rhea 25068, 25067; KEGG R06785; MetaNetX MNXR97378

94. 2,3-diaminopropionate amonnia lyase, EC 4.3.1.15
   2,3-diaminopropionate + H2O → 2 Ammonium + Pyruvate  (cytosol)
   Genes: ygeX
   Rhea 22085, 22087; KEGG R00195; MetaNetX MNXR97138

95. Diacetylchitobiose-6-phosphate hydrolase
   Diacetylchitobiose-6-phosphate + H2O → N-Acetyl-D-glucosamine 6-phosphate + N-Acetyl-D-glucosamine  (cytosol)
   Genes: chbF
   MetaNetX MNXR96671

96. Cytidine hydrolase, EC 3.2.2.3, 3.2.2.8
   Cytidine + H2O → Cytosine + D-Ribose  (cytosol)
   Genes: rihB or rihA or rihC
   Rhea 27958, 27959; KEGG R02137; MetaNetX MNXR97040

97. Dihydropteridine reductase, EC 1.5.1.34
   6,7-Dihydropteridine + 3 H+ + NADPH → NADP+ + 5,6,7,8-tetrahydropteridine  (cytosol)
   Genes: nfnB
   Rhea 17867, 17866; KEGG R07355; MetaNetX MNXR97443 Closed in the default model.

98. Dihydropteridine reductase (NADH), EC 1.5.1.34
   6,7-Dihydropteridine + 3 H+ + NADH → NAD+ + 5,6,7,8-tetrahydropteridine  (cytosol)
   Genes: nfnB
   Rhea 17871, 17869; KEGG R07354; MetaNetX MNXR97444 Closed in the default model.

99. 2,5-diketo-D-gluconate reductase
   2,5-diketo-D-gluconate + H+ + NADPH → 2-Dehydro-L-gulonate + NADP+  (cytosol)
   Genes: dkgB or dkgA
   MetaNetX MNXR97489

100. 2-Dehydro-L-gulonate reductase to gluconate (NADH)
   2-Dehydro-L-gulonate + H+ + NADH → D-Gluconate + NAD+  (cytosol)
   Genes: tiaE
   MetaNetX MNXR94785

101. Gluconokinase, EC 2.7.1.12
   ATP + D-Gluconate → 6-Phospho-D-gluconate + ADP + H+  (cytosol)
   Genes: gntK
   Rhea 19434, 19436; KEGG R01737; MetaNetX MNXR100390

102. 2-Dehydro-L-gulonate reductase to gluconate (NADPH)
   2-Dehydro-L-gulonate + H+ + NADPH → D-Gluconate + NADP+  (cytosol)
   Genes: tiaE
   MetaNetX MNXR94786

103. 2-dehydro-L-gulonate reductase (NADH)
   2-Dehydro-L-gulonate + H+ + NADH → L-Idonate + NAD+  (cytosol)
   Genes: tiaE
   MetaNetX MNXR94787

104. 2-dehydro-L-gulonate reductase (NADPH)
   2-Dehydro-L-gulonate + H+ + NADPH → L-Idonate + NADP+  (cytosol)
   Genes: tiaE
   MetaNetX MNXR94788

105. 2,5-diketo-D-gluconate reductase (NADH)
   2,5-diketo-D-gluconate + H+ + NADH → 5-Dehydro-D-gluconate + NAD+  (cytosol)
   Genes: tiaE
   Rhea 30103, 30105; MetaNetX MNXR97490

106. 2,5-diketo-D-gluconate reductase (NADPH), EC 1.1.1.215
   2,5-diketo-D-gluconate + H+ + NADPH → 5-Dehydro-D-gluconate + NADP+  (cytosol)
   Genes: tiaE
   Rhea 27637, 27635; KEGG R08879; MetaNetX MNXR97491

107. 2,3 dioxo-L-gulonate reductase, EC 1.1.1.130
   2,3-Dioxo-L-gulonate + H+ + NADH → 3-Dehydro-L-gulonate + NAD+  (cytosol)
   Genes: yiaK
   Rhea 21927, 21925; KEGG R02637; MetaNetX MNXR97688

108. 3-keto-L-gulonate kinase, EC 2.7.1.53
   3-Dehydro-L-gulonate + ATP → 3-keto-L-gulonate-6-phosphate + ADP + H+  (cytosol)
   Genes: lyx
   Rhea 28222, 28223; KEGG R07127; MetaNetX MNXR94909

109. D(-)-tartrate dehydratase, EC 4.2.1.81
   D-tartrate → H2O + Oxaloacetate  (cytosol)
   Genes: fumA
   Rhea 18289, 18291; KEGG R00340; MetaNetX MNXR97802

110. L-fucose isomerase, EC 5.3.1.3
   L-Fucose ⇌ L-fuculose  (cytosol)
   Genes: fucI
   MetaNetX MNXR99468

111. L-fuculokinase, EC 2.7.1.51
   ATP + L-fuculose → ADP + L-Fuculose 1-phosphate + H+  (cytosol)
   Genes: fucK
   Rhea 12376, 12378; KEGG R03241; MetaNetX MNXR99469

112. Fructose-1-phosphate kinase, EC 2.7.1.56
   ATP + D-Fructose 1-phosphate → ADP + D-Fructose 1,6-bisphosphate + H+  (cytosol)
   Genes: fruK
   Rhea 14216, 14213; MetaNetX MNXR99652

113. Fructoselysine 3-epimerase
   Psicoselysine ⇌ Fructoselysine  (cytosol)
   Genes: frlC
   Rhea 28391, 28390; MetaNetX MNXR99654

114. Fructoselysine Kinase
   ATP + Fructoselysine → ADP + Fructoselysine Phosphate + H+  (cytosol)
   Genes: frlD
   MetaNetX MNXR99655

115. Glycerol-2-phosphate phosphatase, EC 3.1.3.19
   Glycerol 2-phosphate + H2O → Glycerol + Phosphate  (cytosol)
   Genes: suhB
   Rhea 13106, 13108; KEGG R01043; MetaNetX MNXR99852

116. Glycerol 2-phosphate phosphatase (periplasmic), EC 3.1.3.19
   Glycerol 2-phosphate + H2O → Glycerol + Phosphate  (periplasm)
   Genes: aphA
   Rhea 13106, 13108; KEGG R01043; MetaNetX MNXR99852

117. Galactarate dehydratase, EC 4.2.1.42
   D-Galactarate → 5-Dehydro-4-deoxy-D-glucarate + H2O  (cytosol)
   Genes: garD
   Rhea 16008, 16006; KEGG R05608; MetaNetX MNXR99955

118. 5-dehydro-4-deoxyglucarate aldolase, EC 4.1.2.20
   5-Dehydro-4-deoxy-D-glucarate → 2-Hydroxy-3-oxopropanoate + Pyruvate  (cytosol)
   Genes: garL
   Rhea 27727, 27726; KEGG R02754; MetaNetX MNXR100219

119. Hydroxypyruvate isomerase, EC 5.3.1.22
   Hydroxypyruvate ⇌ 2-Hydroxy-3-oxopropanoate  (cytosol)
   Genes: hyi
   Rhea 11955, 11954; KEGG R01394; MetaNetX MNXR100692

120. Tartronate semialdehyde reductase, EC 1.1.1.60
   2-Hydroxy-3-oxopropanoate + H+ + NADH ⇌ (R)-Glycerate + NAD+  (cytosol)
   Genes: glxR or garR
   Rhea 18846, 18845; KEGG R01745; MetaNetX MNXR100682

121. L-galactonate oxidoreductase, EC 1.1.1.
   L-Galactonate + NAD+ → H+ + NADH + D-Tagaturonate  (cytosol)
   Genes: yjjN
   Rhea 30184, 30186; MetaNetX MNXR99956

122. Glucuronate isomerase (D-galacturonate), EC 5.3.1.12
   D-Galacturonate ⇌ D-Tagaturonate  (cytosol)
   Genes: uxaC
   KEGG R01983; MetaNetX MNXR100469

123. Tagaturonate reductase, EC 1.1.1.58
   D-Altronate + NAD+ ⇌ H+ + NADH + D-Tagaturonate  (cytosol)
   Genes: uxaB
   Rhea 17816, 17814; KEGG R02555; MetaNetX MNXR104710

124. Galactonate dehydratase, EC 4.2.1.140, 4.2.1.6
   D-Galactonate → 2-Dehydro-3-deoxy-D-galactonate + H2O  (cytosol)
   Genes: dgoD
   Rhea 18651, 18652; KEGG R03033; MetaNetX MNXR99957

125. 2-dehydro-3-deoxygalactonokinase, EC 2.7.1.58, 2.7.1.178
   2-Dehydro-3-deoxy-D-galactonate + ATP → 2-Dehydro-3-deoxy-D-galactonate 6-phosphate + ADP + H+  (cytosol)
   Genes: dgoK
   Rhea 16527, 16525; KEGG R03387; MetaNetX MNXR97213

126. Aldose-1-epimerase, EC 5.1.3.3
   Beta D-Galactose → D-Galactose  (periplasm)
   Genes: galM
   Rhea 28677, 28675; MetaNetX MNXR99987

127. A-galactosidase (melibiose), EC 3.2.1.22
   H2O + Melibiose → D-Galactose + D-Glucose  (cytosol)
   Genes: melA
   MetaNetX MNXR138470

128. Galactokinase, EC 2.7.1.6
   ATP + D-Galactose ⇌ ADP + Alpha-D-Galactose 1-phosphate + H+  (cytosol)
   Genes: galK
   Rhea 13556, 13554; KEGG R01092; MetaNetX MNXR99985

129. Glucarate dehydratase, EC 4.2.1.40
   D-Glucarate → 5-Dehydro-4-deoxy-D-glucarate + H2O  (cytosol)
   Genes: gudX or gudD
   Rhea 14574, 14576; KEGG R02752; MetaNetX MNXR100220

130. Galactitol-1-phosphate dehydrogenase, EC 1.1.1.251
   Galactitol 1-phosphate + NAD+ ⇌ H+ + NADH + D-Tagatose 6-phosphate  (cytosol)
   Genes: gatD
   KEGG R05571; MetaNetX MNXR100275

131. Phosphofructokinase, EC 2.7.1.11, 2.7.1.144, 2.7.1.56
   ATP + D-Tagatose 6-phosphate → ADP + H+ + D-Tagatose 1,6-biphosphate  (cytosol)
   Genes: pfkA
   Rhea 12420, 12421; KEGG R03236; MetaNetX MNXR102509

132. Glucuronate isomerase (D-glucuronate), EC 5.3.1.12
   D-Glucuronate ⇌ D-Fructuronate  (cytosol)
   Genes: uxaC
   Rhea 13051, 13050; KEGG R01482; MetaNetX MNXR100468

133. Mannonate oxidoreductase, EC 1.1.1.57
   D-Mannonate + NAD+ ⇌ D-Fructuronate + H+ + NADH  (cytosol)
   Genes: uxuB
   Rhea 15729, 15732; KEGG R02454; MetaNetX MNXR101389

134. Hydroxypyruvate reductase (NADH), EC 1.1.1.26, 1.1.1.29, 1.1.1.81
   H+ + Hydroxypyruvate + NADH → (R)-Glycerate + NAD+  (cytosol)
   Genes: ycdW or tiaE
   Rhea 17906, 17907; KEGG R01388; MetaNetX MNXR100325

135. Hydroxypyruvate reductase (NADPH), EC 1.1.1.79, 1.1.1.81
   H+ + Hydroxypyruvate + NADPH → (R)-Glycerate + NADP+  (cytosol)
   Genes: ycdW or tiaE
   Rhea 18660, 18659; KEGG R01392; MetaNetX MNXR100336

136. B-galactosidase, EC 3.2.1.23, 3.2.1.108
   H2O + Lactose → D-Galactose + D-Glucose  (cytosol)
   Genes: lacZ
   Rhea 10077, 10078; KEGG R06114, R01100; MetaNetX MNXR101000

137. B-galactosidase, EC 3.2.1.23, 3.2.1.108
   H2O + Lactose → D-Galactose + D-Glucose  (periplasm)
   Genes: bglX
   Rhea 10077, 10078; KEGG R06114, R01100; MetaNetX MNXR101000

138. Lyxose isomerase, EC 5.3.1.-
   L-Lyxose → L-Xylulose  (cytosol)
   Genes: rhaA
   KEGG R01906; MetaNetX MNXR138561

139. L-xylulokinase, EC 2.7.1.53
   ATP + L-Xylulose → ADP + H+ + L-Xylulose 5-phosphate  (cytosol)
   Genes: araB or lyx
   Rhea 18871, 18872; KEGG R01901; MetaNetX MNXR138925

140. Malate decarboxylating oxidoreductase (decarboxylating), EC 1.1.1.83
   D-Malate + NAD+ → CO2 + NADH + Pyruvate  (cytosol)
   Genes: yeaU
   Rhea 18366, 18365; KEGG R00215; MetaNetX MNXR101339

141. 2-O-alpha-mannosyl-6-phosphate-D-glycerate hydrolase, EC 3.2.1.170
   H2O + 2(alpha-D-Mannosyl-6-phosphate)-D-glycerate → (R)-Glycerate + D-Mannose 6-phosphate  (cytosol)
   Genes: mngB
   KEGG R09645; MetaNetX MNXR101397

142. Mannose 6-phosphate phosphatase
   H2O + D-Mannose 6-phosphate → D-Mannose + Phosphate  (cytosol)
   Genes: ybiV
   Rhea 28556, 28557; MetaNetX MNXR101671

143. Hexokinase (D-mannose:ATP), EC 2.7.1.1, 2.7.1.7
   ATP + D-Mannose → ADP + H+ + D-Mannose 6-phosphate  (cytosol)
   Rhea 11028, 11030; KEGG R01326; MetaNetX MNXR95795

144. Phosphomannomutase, EC 5.4.2.8
   D-Mannose 1-phosphate ⇌ D-Mannose 6-phosphate  (cytosol)
   Rhea 11141, 11143; KEGG R01818; MetaNetX MNXR101729

145. D-mannonate hydrolyase, EC 4.2.1.8
   D-Mannonate → 2-Dehydro-3-deoxy-D-gluconate + H2O  (cytosol)
   Genes: uxuA
   Rhea 20098, 20097; KEGG R05606; MetaNetX MNXR138624

146. 2-Oxobutanoate formate lyase, EC 2.3.1.54
   2-Oxobutanoate + CoA → Formate + Propanoyl-CoA  (cytosol)
   Genes: ((pflA and pflB) and yfiD) or (pflA and pflB) or (pflA and tdcE)
   Rhea 28055, 28056; KEGG R06987; MetaNetX MNXR102135

147. Formyl-CoA Transferase, EC 2.8.3.16
   Formyl-CoA(4-) + Oxalate ⇌ Formate + Oxalyl-CoA  (cytosol)
   Genes: frc
   Rhea 16546, 16545; KEGG R07290; MetaNetX MNXR99616

148. Oxalyl-CoA decarboxylase, EC 4.1.1.8
   H+ + Oxalyl-CoA → CO2 + Formyl-CoA(4-)  (cytosol)
   Genes: oxc
   Rhea 19335, 19336; KEGG R01908; MetaNetX MNXR102239

149. Phosphoglycolate phosphatase, EC 3.1.3.18
   2-Phosphoglycolate + H2O → Glycolate + Phosphate  (cytosol)
   Genes: gph
   Rhea 14369, 14371; KEGG R01334; MetaNetX MNXR102543

150. Glycolate oxidase
   Glycolate + Ubiquinone-8 → Glyoxylate + Ubiquinol-8  (cytosol)
   Genes: glcD and glcF and glcE
   MetaNetX MNXR100339

151. Glycolate oxidase
   Glycolate + Menaquinone 8 → Glyoxylate + Menaquinol 8  (cytosol)
   Genes: glcD and glcF and glcE
   MetaNetX MNXR100340

152. Glycolate oxidase
   2-Demethylmenaquinone 8 + Glycolate → 2-Demethylmenaquinol 8 + Glyoxylate  (cytosol)
   Genes: glcD and glcF and glcE
   MetaNetX MNXR100341

153. Phosphopentomutase 2 (deoxyribose), EC 5.4.2.7
   2-Deoxy-D-ribose 1-phosphate ⇌ 2-Deoxy-D-ribose 5-phosphate  (cytosol)
   Genes: deoB
   Rhea 25208, 27660; KEGG R02749; MetaNetX MNXR103116

154. Deoxyribose-phosphate aldolase, EC 4.1.2.4
   2-Deoxy-D-ribose 5-phosphate → Acetaldehyde + Glyceraldehyde 3-phosphate  (cytosol)
   Genes: deoC
   Rhea 12823, 12822; KEGG R01066; MetaNetX MNXR97787

155. Phenylpropanoate Dioxygenase, EC 1.14.12.19
   H+ + NADH + O2 + Phenylpropanoate → Cis-3-(3-carboxyethyl)-3,5-cyclohexadiene-1,2-diol + NAD+  (cytosol)
   Genes: hcaE and hcaF and hcaC and hcaD
   Rhea 20359, 20357; MetaNetX MNXR103134

156. 2,3-dihydroxyphenylpropionate dehydrogenase, EC 1.3.1.87
   Cis-3-(3-carboxyethyl)-3,5-cyclohexadiene-1,2-diol + NAD+ → 3-(2,3-Dihydroxyphenyl)propanoate + H+ + NADH  (cytosol)
   Genes: hcaB
   Rhea 25065, 25062; MetaNetX MNXR97434

157. Ribose 1-phosphokinase
   ATP + Alpha-D-Ribose 1-phosphate → ADP + H+ + D-Ribose 1,5-bisphosphate  (cytosol)
   Rhea 29776, 29775; MetaNetX MNXR103408

158. Ribose-1,5-bisphosphokinase, EC 2.7.4.23
   ATP + D-Ribose 1,5-bisphosphate → ADP + 5-Phospho-alpha-D-ribose 1-diphosphate  (cytosol)
   Genes: phnN
   Rhea 20110, 20111; KEGG R06836; MetaNetX MNXR103407

159. Ribose 5-phosphate phosphatase
   H2O + Alpha-D-Ribose 5-phosphate → Phosphate + D-Ribose  (periplasm)
   Genes: aphA
   MetaNetX MNXR103410

160. L-rhamnose isomerase, EC 5.3.1.14
   L-Rhamnose ⇌ L-Rhamnulose  (cytosol)
   Genes: rhaA
   Rhea 23161, 23163; KEGG R02437; MetaNetX MNXR104038

161. Rhamnulokinase, EC 2.7.1.5
   ATP + L-Rhamnulose → ADP + H+ + L-Rhamnulose 1-phosphate  (cytosol)
   Genes: rhaB
   Rhea 20119, 20117; KEGG R03014; MetaNetX MNXR104039

162. L(+)-tartrate dehydratase, EC 4.2.1.32
   L-tartrate → H2O + Oxaloacetate  (cytosol)
   Genes: ttdA and ttdB
   Rhea 15413, 15416; KEGG R00339; MetaNetX MNXR104718

163. Taurine dioxygenase, EC 1.14.11.17
   2-Oxoglutarate + O2 + Taurine → Aminoacetaldehyde + CO2 + H+ + Sulfite + Succinate  (cytosol)
   Genes: tauD
   Rhea 15909, 15910; KEGG R05320; MetaNetX MNXR104730

164. UDP-N-acetyl-D-galactosamine pyrophosphohydrolase (periplasm), EC 3.6.1.45
   H2O + UDP-N-acetyl-D-galactosamine → N-Acetyl-D-galactosamine 1-phosphate + 2 H+ + UMP  (periplasm)
   Genes: ushA
   MetaNetX MNXR105017

165. N-acetyl-D-galactosamine 1-phosphatase (periplasm), EC 3.1.3.10
   N-Acetyl-D-galactosamine 1-phosphate + H2O → N-Acetyl-D-galactosamine + Phosphate  (periplasm)
   MetaNetX MNXR95233

166. UDP-N-acetyl-D-glucosamine pyrophosphohydrolase (periplasm), EC 3.6.1.45
   H2O + UDP-N-acetyl-D-glucosamine → N-Acetyl-D-glucosamine 1-phosphate + 2 H+ + UMP  (periplasm)
   Genes: ushA
   MetaNetX MNXR105020

167. N-acetyl-D-glucosamine 1-phosphatase (periplasm), EC 3.1.3.10
   N-Acetyl-D-glucosamine 1-phosphate + H2O → N-Acetyl-D-glucosamine + Phosphate  (periplasm)
   MetaNetX MNXR95245

168. Alpha,alpha-trehalase (periplasm), EC 3.2.1.28
   H2O + Trehalose → 2 D-Glucose  (periplasm)
   Genes: treA
   Rhea 20868, 20869; KEGG R00010, R06103; MetaNetX MNXR95163

169. UDPgalactose pyrophosphohydrolase, EC 3.6.1.45
   H2O + UDPgalactose → Alpha-D-Galactose 1-phosphate + 2 H+ + UMP  (periplasm)
   Genes: ushA
   MetaNetX MNXR105060

170. D-galactose 1-phosphatase, EC 3.1.3.94
   Alpha-D-Galactose 1-phosphate + H2O → D-Galactose + Phosphate  (periplasm)
   Genes: agp
   Rhea 29316, 29317; KEGG R10622; MetaNetX MNXR99922

171. UDPglucose pyrophosphohydrolase, EC 3.6.1.8, 3.6.1.45, 3.6.1.9
   H2O + UDPglucose → D-Glucose 1-phosphate + 2 H+ + UMP  (periplasm)
   Genes: ushA
   Rhea 29558, 29557; KEGG R00287; MetaNetX MNXR143430

172. UDP-D-glucuronate pyrophosphohydrolase (periplasm)
   H2O + UDP-D-glucuronate → D-Glucuronate 1-phosphate + 2 H+ + UMP  (periplasm)
   Genes: ushA
   Rhea 29562, 29559; MetaNetX MNXR105055

173. Glucuronate 1-phosphate phosphatase (periplasm)
   D-Glucuronate 1-phosphate + H2O → D-Glucuronate + Phosphate  (periplasm)
   MetaNetX MNXR100480

174. Uridine hydrolase, EC 3.2.2.3
   H2O + Uridine → D-Ribose + Uracil  (cytosol)
   Genes: rihB or rihA or rihC
   Rhea 15580, 15578; KEGG R01080; MetaNetX MNXR105161

175. Phytase (periplasm)
   6 H2O + Myo-Inositol hexakisphosphate → Myo-Inositol + 6 Phosphate  (periplasm)
   Genes: appA
   MetaNetX MNXR102659

176. Xylose isomerase, EC 5.3.1.5
   D-Xylose ⇌ D-Xylulose  (cytosol)
   Genes: xylA
   Rhea 22818, 22816; KEGG R01432; MetaNetX MNXR105253

177. Xylulokinase, EC 2.7.1.17
   ATP + D-Xylulose → ADP + H+ + D-Xylulose 5-phosphate  (cytosol)
   Genes: araB or xylB
   Rhea 10966, 10965; KEGG R01639; MetaNetX MNXR105255

178. D Tagatose 1 phosphate kinase
   ATP + D-Tagatose-1-phosphate → ADP + H+ + D-Tagatose 1,6-biphosphate  (cytosol)
   Genes: pfkB
   MetaNetX MNXR104664

179. Chitobiose-6-phosphate hydrolase
   Chitobiose-6-phosphate + H2O → N-Acetyl-D-glucosamine 6-phosphate + N-Acetyl-D-glucosamine  (cytosol)
   Genes: chbF
   MetaNetX MNXR96671 Closed in the default model.

180. 2hh24dd hydratase
   2-Hydroxyhepta-2-4-dienedioate + H2O → 2,4-Dihydroxyhept-2-enedioate  (cytosol)
   Genes: hpaH
   MetaNetX MNXR137939

181. 2hh24dd hydratase
   2-Hydroxyhepta-2-4-dienedioate + H2O ⇌ 2,4-Dihydroxyhept-2-enedioate  (cytosol)
   Genes: hpaH
   MetaNetX MNXR137939

182. Sucrose hydrolyzing enzyme, EC 3.2.1.26, 3.2.1.10, 2.4.1.9, 2.4.1.10, 3.2.1.48, 3.2.1.20, 2.4.1.4
   H2O + Sucrose → D-Fructose + D-Glucose  (cytosol)
   Genes: ECO111_3098
   KEGG R06087, R00801; MetaNetX MNXR104638

183. Cellobiose hydrolase, EC 3.2.1.86
   Cellobiose 6 phosphate → D-Glucose 6-phosphate + D-Glucose  (cytosol)
   Genes: ECO111_1930
   KEGG R06112, R00839; MetaNetX MNXR96758

184. Cellobiose hydrolase, EC 3.2.1.21, 3.2.1.74
   Cellobiose → 2 D-Glucose  (cytosol)
   Genes: ECO111_1930
   KEGG R00306, R06104; MetaNetX MNXR96241

185. Salicin hydrolase, EC 3.2.1.21
   H2O + Salicin → 2-(Hydroxymethyl)phenol + D-Glucose  (cytosol)
   Genes: ECO111_1930
   MetaNetX MNXR104263

186. L-fucose isomerase, EC 5.3.1.3
   D Arabinose ⇌ D-Ribulose  (cytosol)
   Genes: fucI
   Rhea 13849, 13852; KEGG R01577; MetaNetX MNXR95909

187. Galactosamine-6-phosphate isomerase
   N Acetyl D galactosamine 6 phosphate → D-Tagatose 6-phosphate  (cytosol)
   Genes: agaI
   MetaNetX MNXR95235

188. Gamma-glutamyl-gamma aminobutyric acid dehydrogenase, EC 1.2.1.-
   Gamma-glutamyl-gamma-butyraldehyde + H2O + NADP+ ⇌ Gamma-glutamyl-gamma aminobutyric acid + 2 H+ + NADPH  (cytosol)
   Genes: puuC
   Rhea 28410, 28412; KEGG R07418; MetaNetX MNXR100113

189. Gamma-glutamyl-gamma-aminobutyric acid hydrolase, EC 3.5.1.94
   Gamma-glutamyl-gamma aminobutyric acid + H2O → 4-Aminobutanoate + L-Glutamate  (cytosol)
   Genes: puuD
   Rhea 19740, 19739; KEGG R07419; MetaNetX MNXR100114

190. Gamma glutamyl putrescine synthase, EC 6.3.1.11
   ATP + L-Glutamate + Putrescine → ADP + Gamma-glutamyl-putrescine + H+ + Phosphate  (cytosol)
   Genes: puuA
   MetaNetX MNXR100132

191. Gamma glutamyl putrescine oxidase
   Gamma-glutamyl-putrescine + H2O + O2 → Gamma-glutamyl-gamma-butyraldehyde + Hydrogen peroxide + Ammonium  (cytosol)
   Genes: puuB
   MetaNetX MNXR100131